Porphyrin_metabolism ( Porphyrin metabolism )
Source: INOH, through Pathway Commons. Organism: Homo sapiens.
Genes (7): ALAD, CPOX, FECH, HMBS, PPOX, UROD, UROS
Small molecules (12): 5-aminolevulinic acid; HEME; ammonia; coproporphyrinogen I; coproporphyrinogen III; iron atom; porphobilinogen; preuroporphyrinogen; protoporphyrin; protoporphyrinogen; uroporphyrinogen I; uroporphyrinogen III
These relations were computed from reaction records, so a cited paper may support only one of the underlying steps. Where INOH names a whole class, such as kinases, every member is listed, tested or not.

Binary relations derived from the pathway's reactions:
Each of protoporphyrin, iron atom is consumed under control of FECH.
protoporphyrinogen is consumed under control of PPOX.
Each of uroporphyrinogen III, uroporphyrinogen I is consumed under control of UROD.
coproporphyrinogen III is consumed under control of CPOX [PMID 19339664].
preuroporphyrinogen is consumed under control of UROS.
porphobilinogen is consumed under control of HMBS.
5-aminolevulinic acid is consumed under control of ALAD [PMID 8687997, 30025905].
Each of protoporphyrin, iron atom is used to produce HEME.
protoporphyrinogen is used to produce protoporphyrin.
uroporphyrinogen III is used to produce coproporphyrinogen III.
coproporphyrinogen III is used to produce protoporphyrinogen.
preuroporphyrinogen is used to produce uroporphyrinogen III.
porphobilinogen is used to produce ammonia, preuroporphyrinogen.
5-aminolevulinic acid is used to produce porphobilinogen.
uroporphyrinogen I is used to produce coproporphyrinogen I [PMID 17360334].
ALAD controls production of porphobilinogen.
CPOX controls production of protoporphyrinogen [PMID 11248690, 19339664].
FECH controls production of HEME [PMID 8276824]; HEME.
HMBS controls production of ammonia, preuroporphyrinogen.
PPOX controls production of protoporphyrin.
UROD controls production of coproporphyrinogen I, coproporphyrinogen III.
UROS controls production of uroporphyrinogen III.
protoporphyrin reacts with iron atom.